Pathway figure: Mitochondrial sulfide-oxidizing pathway
Paper: Hydrogen Sulfide Biochemistry and Interplay with Other Gaseous Mediators in Mammalian Physiology. Alessandro Giuffrè, et al. Oxid Med Cell Longev. 2018;2018:6290931. PMC6040266, F7
Automatic matches of the figure's words to Homo sapiens gene names (unchecked): ETHE1, RHOD, C3

Caption: Mitochondrial sulfide-oxidizing pathway. Scheme depicting the enzymatic components and metabolites involved in sulfide oxidation in the mitochondria. H2S is initially oxidized by sulfide:quinone oxidoreductase (SQR), which transfers electron equivalents to quinones and generates glutathione persulfide (GSSH) as coproduct. Electrons are transferred to O2 via complex III (c.III), cytochrome c (Cc), and complex IV (c.IV), contributing to membrane energization and ATP synthesis. GSSH, with O2 as cosubstrate, is then converted by persulfide dioxygenase (ETHE1) to sulfite (SO32−) and GSH. Sulfite can be converted, with GSSH as cosubstrate, into thiosulfate (S2O32−) by rhodanese (Rhod), or oxidized into sulfate (SO42−) by sulfite oxidase (SOx).
